Pathway figure: The role of HBP1 in p38 MAPK-mediated senescence
Paper: The HBP1 Transcriptional Repressor Participates in RAS-Induced Premature Senescence  . Xiaowei Zhang, et al. Mol Cell Biol. 2006 Nov;26(22):8252-8266. PMC1636767, F10
Possible Homo sapiens genes, matched automatically to the figure's text: HBP1, MAPK9, MAPK1, MAPK10, MAPK3, KRAS, MAPK13, MAPK11, MAPK14, PPM1D, CDKN2A, MAPK8, HRAS, TP53, MAP2K3, MAPK12, NRAS, MAP2K6

Caption: Model for the role of HBP1 in p38 MAPK-mediated senescence. This figure represents a summary and a perspective of the data in this paper. Premature senescence induced by oncogene imbalance is represented by RAS expression in primary cells. From the data in Fig. to and in the literature, activated Ras in primary human cells initiates a premature senescence program that is orchestrated by p38 MAPK pathway activation (MKK6/MKK3 and p38 MAPK) and involves both p53 and RB. Our data indicate that HBP1 is an effector of both p38 MAPK signaling and RB in this premature-senescence pathway. Furthermore, high Wip1 and low HBP1 expression levels were statistically correlated with decreased relapse-free survival in a large database of breast cancer patients (Fig. ). Thus, the relative expression levels of two components of the premature senescence pathway are correlated with a poor prognosis. In sum, we speculate that overriding a p38 MAPK-mediated premature-senescence pathway reprograms the cell toward a path that leads to malignant tumors, possibly of poor prognosis.
